Type: complex
Organism: Homo sapiens

Curated causal relations that act on it:
1. MLH1 (DNA mismatch repair protein Mlh1) is a component of [this complex].
  Evidence (PMID 10542278; Homo sapiens): We now show that hpms1 is expressed in human cells and that it interacts with hmlh1 with high affinity to form the heterodimer hmutl_.
2. PMS1 (PMS1 protein homolog 1) is a component of [this complex].
  Evidence (PMID 10542278; Homo sapiens): We now show that hpms1 is expressed in human cells and that it interacts with hmlh1 with high affinity to form the heterodimer hmutl_.

Regulated entity: MLH1/PMS1
Identifier: SIGNOR-C58
Members: MLH1, PMS1